Organism: Homo sapiens

Receptors in cell-cell communication lists:
1. ADRA1A (Alpha-1A adrenergic receptor): listed by CellChatDB v2, OmniPath ligrecextra; Adrenaline signalling; non-protein signaling; PMID 32514148
2. ADRA1B (Alpha-1B adrenergic receptor): listed by CellChatDB v2, OmniPath ligrecextra; Adrenaline signalling; non-protein signaling; PMID 29733063
3. ADRA1D (Alpha-1D adrenergic receptor): listed by CellChatDB v2, OmniPath ligrecextra; Adrenaline signalling; non-protein signaling; PMID 29733063
4. ADRA2A (Alpha-2A adrenergic receptor): listed by CellChatDB v2, OmniPath ligrecextra; Adrenaline signalling; non-protein signaling; PMID 29733063
5. ADRA2B (Alpha-2B adrenergic receptor): listed by CellChatDB v2, OmniPath ligrecextra; Adrenaline signalling; non-protein signaling; PMID 29733063
6. ADRA2C (Alpha-2C adrenergic receptor): listed by CellChatDB v2, OmniPath ligrecextra; Adrenaline signalling; non-protein signaling; PMID 29733063
7. ADRB1 (Beta-1 adrenergic receptor): listed by CellChatDB v2, OmniPath ligrecextra; Adrenaline signalling; non-protein signaling; PMID 29733063
8. ADRB2 (Beta-2 adrenergic receptor): listed by CellChatDB v2, OmniPath ligrecextra; Adrenaline signalling; non-protein signaling; PMID 29733063
9. ADRB3 (Beta-3 adrenergic receptor): listed by CellChatDB v2, OmniPath ligrecextra; Adrenaline signalling; non-protein signaling; PMID 29733063

Ligand: PNMT+SLC18A2